6-tuliposide-B D-glucose-lyase (tulipalin-B-forming)
KEGG reaction R11215

[Equation]
6-Tuliposide B <=> Tulipalin B + D-Glucose

[Compounds]
- D-Glucose (C00031, C6H12O6)
- 6-Tuliposide B (C21186, C11H18O9)
- Tulipalin B (C21187, C5H6O3)

[Substrate-product pairs]
- D-Glucose / 6-Tuliposide B (RC00041)
- 6-Tuliposide B / Tulipalin B (RC03164)

[Enzymes]
- tuliposide B-converting enzyme (EC 4.2.99.23)

[Cross-references]
- RHEA: 38658
